CBX5: pathway-derived functional interactions
Reactome functional interaction network. Organism: Homo sapiens.

CBX5 is acted on by [activation, same complex, shared input] H3-3A.
CBX5 is acted on by [catalysis, shared input] SUMO1, UBE2I.
CBX5 is acted on by [expression control] BATF, BCL3, BCLAF1, E2F1, EP300, HDAC2, IRF3, JUN, JUND, MAFF, MAFK, MAX, MYC, SMARCA4, TAF1, TAF7, TCF7L2, YY1.
CBX5 is functionally linked, without direction, to [same complex, shared input] H3C1, H3C15, H4C1, TRIM28, ZNF93.